Regulon: PSPTO5027 regulon
Species: Pseudomonas syringae pv. tomato str. DC3000
Database: RegPrecise 3
Regulator family: GntR/Others
Regulator locus tag: PSPTO5027, PSPTO5376
Regulog: PSPTO5027 - Pseudomonadaceae
Regulator type: Transcription factor
Size: 7 genes in 3 operons
Method: comparative genomics reconstruction; positions are relative to the first gene's start codon

Regulated operons:
Operon PSPTO5027
  Site: TATTGTTGAACAATT at -163 (score 4.9)
  PSPTO5027 (PSPTO5376): Transcriptional regulator, GntR family
Operon COG1914-COG1540-COG4336-alhAB-alhC
  Site: AATTGTTCAACAATA at -107 (score 4.9)
  COG1914 (PSPTO5377): Mn2+ and Fe2+ transporters of the NRAMP family
  COG1540 (PSPTO5378): Uncharacterized proteins, homologs of lactam utilization protein B
  COG4336 (PSPTO5379): hypothetical protein possibly connected to lactam utilization and allophanate hydrolase
  alhAB (PSPTO5380): Putative allophanate hydrolase 2, subunits 1 and 2 fusion (EC 3.5.1.54)
  alhC (PSPTO5381): Urea carboxylase (EC 6.3.4.6)
Operon PSPTO5028
  Site: GTTTGCTGAACAATC at -311 (score 4.7)
  PSPTO5028: hypothetical protein
